Organism: Methanocaldococcus infernus (strain DSM 11812 / JCM 15783 / ME)

Member: 2-amino-5-formylamino-6-ribosylaminopyrimidin-4(3H)-one 5'-monophosphate deformylase, gene arfB (Metin_0294), UniProt D5VQW1, EC 3.5.1.102
  2-amino-5-formylamino-6-(5-phospho-D-ribosylamino)pyrimidin-4(3H)-one + H2O = 2,5-diamino-6-(1-D-ribosylamino)pyrimidin-4(3H)-one 5'-phosphate + formate + H(+) [RHEA:27282]
  Cofactors: Fe(2+), Zn(2+)
  Evidence for the pathway: by sequence model

Pathway: riboflavin biosynthesis (cofactor biosynthesis) in Methanocaldococcus infernus (strain DSM 11812 / JCM 15783 / ME).
